Organism: Thermoanaerobacterales
Source: RegPrecise 3
Regulator type: Transcription factor
Regulation mode: repressor
Genomes: Thermoanaerobacter ethanolicus X514 (12 genes); Thermoanaerobacter italicus Ab9 (12 genes); Carboxydothermus hydrogenoformans Z-2901 (2 genes); Moorella thermoacetica ATCC 39073 (4 genes); Thermoanaerobacter tengcongensis MB4 (13 genes); Caldicellulosiruptor saccharolyticus DSM 8903 (3 genes); Anaerocellum thermophilum DSM 6725 (3 genes)
Most common sites: ATTGAAAATGAATATCATA, AATGAGAAATATTATCAAT, TTTGTAATTTATTTTCAAT, AATGAAAATAATTATCAAT, ATTGATAATTATTTTCAAT, ATTGAAAATGATTTTCAAT

Regulated gene orthologs, most conserved first:
- feoA3 (Ferrous iron transport protein A): 4 of 7 genomes (Teth514_1138, Thit_1667, Moth_1435, TTE1861)
- feoA2 (Ferrous iron transport protein A): 4 of 7 genomes (Teth514_1139, Thit_1666, Moth_1434, TTE1860)
- fur (Transcriptional regulator for iron transport and metabolism, Fur family): 3 of 7 genomes (Teth514_1493, Thit_1045, TTE1252)
- feoB2 (Ferrous iron transport protein B): 3 of 7 genomes (Teth514_1140, Thit_1665, TTE1858)
- sufC (Iron-sulfur cluster assembly ATPase protein SufC): 3 of 7 genomes (Teth514_2332, Thit_2296, TTE2673)
- sufB (Iron-sulfur cluster assembly protein SufB): 3 of 7 genomes (Teth514_2331, Thit_2295, TTE2672)
- sufD (Iron-sulfur cluster assembly protein SufD): 3 of 7 genomes (Teth514_2330, Thit_2294, TTE2671)
- sufS (Cysteine desulfurase (EC 2.8.1.7), SufS subfamily): 3 of 7 genomes (Teth514_2329, Thit_2293, TTE2670)
- sufE (Putative iron-sulfur cluster assembly scaffold protein for SUF system, SufE2): 3 of 7 genomes (Teth514_2328, Thit_2292, TTE2669)
- feoA1 (Ferrous iron transport protein A): 3 of 7 genomes (Teth514_0187, Thit_0206, TTE0242)
- feoB1 (Ferrous iron transport protein B): 3 of 7 genomes (Teth514_0188, Thit_0207, TTE0243)
- mmt1 (Cobalt-zinc-cadmium resistance protein): 3 of 7 genomes (Thit_0093, CHY_0502, TTE0105)
- ftr (High-affinity Fe2+ permease, FTR family): 3 of 7 genomes (CHY_2414, Csac_0536, Athe_2602)
- feoA (Ferrous iron transport protein A): 3 of 7 genomes (Moth_1183, Csac_1739, Athe_1564)
- feoB (Ferrous iron transport protein B): 3 of 7 genomes (Moth_1182, Csac_1740, Athe_1563)
- ftn (Ferritin, Dps family protein): 2 of 7 genomes (Teth514_0668, TTE0959)

Regulog: Fur - Thermoanaerobacterales
Biological process: Iron homeostasis
Effector: Iron ion, (Fe2+)
Regulator family: FUR
